OptFlux repository model iLB1027: Pantothenate and CoA biosynthesis
Organism: an organism that the file does not name
1 reaction and 1 gene.
The model file names no subsystems; reactions are grouped by the subsystem or pathway that their identifiers have in BiGG, VMH, KEGG or MetaCyc, so a group may be only a fragment of its pathway.

1. 5,10-Methylenetetrahydrofolate:3-methyl-2-oxobutanoate hydroxymethyltransferase, EC 2.1.2.11
   3-Methyl-2-oxobutanoic acid + 5,10-Methylenetetrahydrofolate + H2O => 5,6,7,8-Tetrahydrofolate + 2-Dehydropantoate  (mitochondrion)
   Genes: G_300801